(1R)-1,4,5,10-Tetrahydrophenazine-1-carboxylate
KEGG compound C21413

[Properties]
- Formula: C13H12N2O2
- Exact mass: 228.0899
- Mol weight: 228.25

[Reactions]
- (1R)-1,4,5,10-Tetrahydrophenazine-1-carboxylate + Oxygen <=> 5,10-Dihydrophenazine-1-carboxylate + Hydrogen peroxide (R11492, EC 1.10.3.16)
- (1R,10aS)-1,4,10,10a-Tetrahydrophenazine-1-carboxylate <=> (1R)-1,4,5,10-Tetrahydrophenazine-1-carboxylate (R11571)
- (1R)-1,4,5,10-Tetrahydrophenazine-1-carboxylate + Oxygen <=> 5,10-Dihydrophenazine + Hydrogen peroxide + CO2 (R11572)

[Pathways]
- Phenazine biosynthesis (map00405)
- Biosynthesis of secondary metabolites (map01110)

[Cross-references]
- PubChem: 328082956
